Organism: Homo sapiens

Regulation collected from pathway and interaction resources:
- FOXP3 (Forkhead box protein P3) regulates transcription of [this gene product] [HTRIdb; PMID 20554955]

Intercellular roles and location: intracellular

Target: PATL2
Identifier: C9JE40
Protein name: Protein PAT1 homolog 2